Phospholipid metabolism in Thioalkalivibrio sulfidiphilus (strain HL-EbGR7)

Class: Lipid metabolism

Member: Glycerol-3-phosphate acyltransferase, gene plsY (Tgr7_3015), UniProt B8GPT8, EC 2.3.1.275
  an acyl phosphate + sn-glycerol 3-phosphate = a 1-acyl-sn-glycero-3-phosphate + phosphate [RHEA:34075]
  Location: Cell inner membrane; Multi-pass membrane protein
  Function: Catalyzes the transfer of an acyl group from acyl-phosphate (acyl-PO(4)) to glycerol-3-phosphate (G3P) to form lysophosphatidic acid (LPA). This enzyme utilizes acyl-phosphate as fatty acyl donor, but not acyl-CoA or acyl-ACP.
  Evidence for the pathway: by sequence model
